FFAR3 (Homo sapiens): relations recorded in Comparative Toxicogenomics Database

FFAR3 is affected by 2-palmitoylglycerol [PMID 37199045]; Resveratrol [PMID 23557933]; all-trans-retinoic acid [PMID 33167477]; amiodarone [PMID 19774075]; benzo[a]pyrene [PMID 27901495]; hydralazine [PMID 17183730]; protein kinase inhibitor [PMID 28003376]; valproic acid [PMID 17183730, 29154799].